MNXR184886: reaction in the MetaNetX namespace

Reaction: alpha,alpha-trehalose [side 1] + H(+) [side 2] + N(pros)-phospho-L-histidine residue [side 2] = Protein-Histidines [side 2] + D-trehalose 6-phosphate [side 2]
Mass and charge balanced. Transport between compartments.
Compounds:
- alpha,alpha-trehalose (MNXM1364185; chebi:16551), C12H22O11, charge 0, SMILES OC[C@H]1O[C@H](O[C@H]2O[C@H](CO)[C@@H](O)[C@H](O)[C@H]2O)[C@H](O)[C@@H](O)[C@@H]1O
- H(+) (MNXM1; mnx:PROTON), H, charge 1, SMILES [H+]
- N(pros)-phospho-L-histidine residue (MNXM726468; chebi:64837), C6H6N3O4P*2, charge -2, SMILES [*]N[C@@H](CC1=CN=CN1P(=O)([O-])[O-])C([*])=O
- Protein-Histidines (MNXM680853; seedM:cpd27934), C6H8N3O*2, charge 1, SMILES [*][NH2+][C@@H](CC1=CNC=N1)C([*])=O
- D-trehalose 6-phosphate (MNXM87664; metacycM:CPD-15991), C12H21O14P, charge -2, SMILES O=P([O-])([O-])OC[C@H]1OC(OC2O[C@H](CO)[C@@H](O)[C@H](O)[C@H]2O)[C@H](O)[C@@H](O)[C@@H]1O

The same reaction in each source database:
- ModelSEED rxn42962: PTSH-PHOSPHORYLATED [inside] + CPD-15990 [outside] = Protein-Histidines [inside] + CPD-15991 [inside]
